Pathway: 2-deoxy-D-ribose 1-phosphate degradation
Organism: Proteus mirabilis (strain HI4320)

Class: Carbohydrate degradation

Sub-pathway: D-glyceraldehyde 3-phosphate and acetaldehyde from 2-deoxy-alpha-D-ribose 1-phosphate
Step 1 of 2: Phosphopentomutase, gene deoB (PMI2414), UniProt B4EWA2, EC 5.4.2.7
  2-deoxy-alpha-D-ribose 1-phosphate = 2-deoxy-D-ribose 5-phosphate [RHEA:27658]
  alpha-D-ribose 1-phosphate = D-ribose 5-phosphate [RHEA:18793]
  Cofactors: Mn(2+)
  Location: Cytoplasm
  Evidence for the pathway: by sequence model
Step 2 of 2: Deoxyribose-phosphate aldolase, gene deoC (PMI2416), UniProt B4EWA4, EC 4.1.2.4
  2-deoxy-D-ribose 5-phosphate = D-glyceraldehyde 3-phosphate + acetaldehyde [RHEA:12821]
  Location: Cytoplasm
  Evidence for the pathway: by sequence model
